Pathway: CTP biosynthesis via salvage pathway
Organism: Clostridium novyi (strain NT)

Class: Pyrimidine metabolism

Sub-pathway: CTP from cytidine
Step 1 of 3: Uridine kinase, gene udk (NT01CX_2269), UniProt A0Q140, EC 2.7.1.48
  uridine + ATP = UMP + ADP + H(+) [RHEA:16825]
  cytidine + ATP = CMP + ADP + H(+) [RHEA:24674]
  Location: Cytoplasm
  Evidence for the pathway: by sequence model
